Candidate Homo sapiens genes, from OCR of the figure and alias matching: SKP1

Caption: Model based on studies of the activation of JNK pathway upon generation of H2O2 in rat alveolar macrophages () and in human bronchial epithelial cells (HBE1) exposed to HNE (). Several stimuli are able to induce the assembly of the membrane NADPH oxidase (NOX2) in macrphages resulting in the generation of extracellular superoxide that dismutes to H2O2. ASK1, in its inactive form, is bound to the reduced Trx. Oxidation of the bound Trx to the disulfide form by H2O2, which is catalyzed by a peroxiredoxin, causes dissociation of Trx from ASK1. ASK1 then can undergo dimerization and auto-phosphorylation that initiates the sequential phosphorylation of MKK4, JNK and cJun. Phospho- cJun, as part of the AP-1 transcription factor complex, can then bind to the TRE cis element resulting in the transcription of several genes.HNE generated from the peroxidation of ω-6 polyunsaturated fatty acids under physiologic or pathologic conditions, can react with SHP-1 leading to its inactivation and degradation. As a consequence, the inhibitory effect of SHP-1 on an unknown protein upstream of MKK4 (currently under investigation), is released allowing the signal to be transmitted along the same pathway as above.
Paper: The chemistry of cell signaling by reactive oxygen and nitrogen species and 4-hydroxynonenal. Henry Jay Forman, et al. Arch Biochem Biophys. ;477(2):183-195. PMC2590784, F1
Pathway figure: Model based on studies of the activation of JNK pathway upon generation of H2O2 in rat alveolar macrophages () and in human bronchial epithelial cells (HBE1) exposed to HNE ()
